SET6 (SGD:S000006086)
GO-CAM causal activity model. Organism: Saccharomyces cerevisiae S288C.

Annotated activities:
- SET6 has no recorded biological process [GO_REF:0000015]
- SET6 has zinc ion binding [PMID 30358795]
Other statements:
- SET6 has no recorded location [GO_REF:0000015]